Organism: Homo sapiens

Regulation collected from pathway and interaction resources:
1. AR (Androgen receptor) regulates transcription of [this gene product] [HTRIdb; PMID 20610535]
2. hsa-let-7i targets the mRNA of [this gene product] [miRecords; PMID 19939273]
3. Binding partners, no direction known: CLINT1 [HINT, IntAct; PMID 33961781, 35452674]; STAMBP [HINT, IntAct; PMID 33961781, 35452674]

Intercellular roles and location: intracellular, receptor, transmembrane

Target: BMP2K
Identifier: Q9NSY1
Protein name: BMP-2-inducible protein kinase